# Chloroquine sulfate
KEGG drug D07680
Also called: Nivaquine (TN)

[Properties]
Formula: C18H26ClN3. H2SO4
Exact mass: 417.1489
Mol weight: 417.95

[Efficacy]
Antimalarial, Antirheumatic

[Classification]
Anatomical Therapeutic Chemical (ATC) classification > P ANTIPARASITIC PRODUCTS, INSECTICIDES AND REPELLENTS > P01 ANTIPROTOZOALS > P01B ANTIMALARIALS > P01BA Aminoquinolines > P01BA01 Chloroquine
Antimicrobials > Antiparasitics > Antmalarials > Aminoquinoline

[Comment]
Aminoquinoline derivative
ATC code: P01BA01
Chemical structure group: DG01014
Product (DG01014): D02125<US>

[Cross-references]
CAS: 132-73-0
PubChem: 51091982
LigandBox: D07680
J-GLOBAL: J623.714B
